heptan-2-one + NADPH + O2 + H(+) = pentyl acetate + NADP(+) + H2O
Rhea reaction RHEA:54836

Participants:
- heptan-2-one: CHEBI:5672; formula C7H14O, charge 0; SMILES CCCCCC(C)=O
- NADPH [NADPH(4−)]: CHEBI:57783; formula C21H26N7O17P3, charge -4; SMILES NC(=O)C1=CN([C@@H]2O[C@H](COP(=O)([O-])OP(=O)([O-])OC[C@H]3O[C@@H](n4cnc5c(N)ncnc54)[C@H](OP(=O)([O-])[O-])[C@@H]3O)[C@@H](O)[C@H]2O)C=CC1
- O2 [dioxygen]: CHEBI:15379; formula O2, charge 0; SMILES O=O
- H(+) [hydron]: CHEBI:15378; formula H, charge 1; SMILES [H+]
- pentyl acetate: CHEBI:87362; formula C7H14O2, charge 0; SMILES CCCCCOC(C)=O
- NADP(+) [NADP(3−)]: CHEBI:58349; formula C21H25N7O17P3, charge -3; SMILES NC(=O)c1ccc[n+]([C@@H]2O[C@H](COP(=O)([O-])OP(=O)([O-])OC[C@H]3O[C@@H](n4cnc5c(N)ncnc54)[C@H](OP(=O)([O-])[O-])[C@@H]3O)[C@@H](O)[C@H]2O)c1
- H2O [water]: CHEBI:15377; formula H2O, charge 0; SMILES O
Reaction SMILES (left to right): CCCCCC(C)=O.NC(=O)C1=CN([C@@H]2O[C@H](COP(=O)([O-])OP(=O)([O-])OC[C@H]3O[C@@H](N4C=NC5=C4N=CN=C5N)[C@H](OP(=O)([O-])[O-])[C@@H]3O)[C@@H](O)[C@H]2O)C=CC1.O=O.[H+]>>CCCCCOC(C)=O.NC(=O)C1=CC=C[N+]([C@@H]2O[C@H](COP(=O)([O-])OP(=O)([O-])OC[C@H]3O[C@@H](N4C=NC5=C4N=CN=C5N)[C@H](OP(=O)([O-])[O-])[C@@H]3O)[C@@H](O)[C@H]2O)=C1.[H]O[H]
Status: approved, chemically balanced.

Enzymes curated in Swiss-Prot (5 proteins, 5 organisms):
- Homo sapiens (Human): FMO5, Flavin-containing monooxygenase 5 (P49326; physiological direction left-to-right; experimental; PMID:26771671)
- Cavia porcellus (Guinea pig): FMO5, Flavin-containing monooxygenase 5 (P49109; physiological direction left-to-right; by similarity)
- Mus musculus (Mouse): Fmo5, Flavin-containing monooxygenase 5 (P97872; physiological direction left-to-right; by similarity)
- Oryctolagus cuniculus (Rabbit): FMO5, Flavin-containing monooxygenase 5 (Q04799; physiological direction left-to-right; by similarity)
- Rattus norvegicus (Rat): Fmo5, Flavin-containing monooxygenase 5 (Q8K4C0; physiological direction left-to-right; by similarity)

Literature: PMID:26771671
